cyclohexanone
Drosophila melanogaster, Comparative Toxicogenomics Database, MeSH C036468

Cyclohexanone binds to protein:
- Or43a (PMID 11481495)
